Selenocysteinyl-tRNA(Sec) biosynthesis in Staphylococcus haemolyticus (strain JCSC1435)

Class: Aminoacyl-tRNA biosynthesis

Sub-pathway: L-seryl-tRNA(Sec) from L-serine and tRNA(Sec)
Step 1 of 1: Serine--tRNA ligase, gene serS (SH0008), UniProt Q4LAK8, EC 6.1.1.11
  tRNA(Ser) + L-serine + ATP = L-seryl-tRNA(Ser) + AMP + diphosphate + H(+) [RHEA:12292]
  tRNA(Sec) + L-serine + ATP = L-seryl-tRNA(Sec) + AMP + diphosphate + H(+) [RHEA:42580]
  Location: Cytoplasm
  Evidence for the pathway: by sequence model
